Curated chemical-gene interactions, Comparative Toxicogenomics Database
Organism: Mus musculus

The compound results in decreased expression of mRNA:
- Adipoq, Fabp4, Pparg (PMID 37437671)

Effects on cell and tissue processes:
- the compound results in decreased lipid droplet formation, in 3T3-L1 Cells (PMID 37437671)
- the compound results in increased xenobiotic transport, in 3T3-L1 Cells, Intracellular Space (PMID 37437671)
- [the compound results in increased xenobiotic transport] which results in increased chemical synthesis of Gadolinium, in 3T3-L1 Cells, Intracellular Space (PMID 37437671)

Compound: gadobutrol (MeSH C090600)
